NXT1 (Homo sapiens): relations recorded in Comparative Toxicogenomics Database
Gene-to-gene relations here were derived automatically, often by joining two papers through a shared chemical. They need not mean that one gene acts on the other.

NXT1 has its expression controlled by PIK3CA [PMID 20453058].
NXT1 is affected by (-)-demecolcine [PMID 23649840]; 17beta-estradiol [PMID 22574217, 31614463, 32145629]; Delta(9)-tetrahydrocannabinol [PMID 29691375]; Lactic Acid [PMID 30851411]; N(alpha)-methyl-L-tryptophan [PMID 31054353]; Vincristine [PMID 23649840]; afimoxifene [PMID 21233418]; aflatoxin B1 [PMID 22100608, 27153756]; atrazine [PMID 22378314]; benzo[a]pyrene [PMID 22228805, 32234424]; benzo[a]pyrene diol epoxide I [PMID 20382639]; chloropicrin [PMID 26352163]; cisplatin [PMID 27392435]; cyclosporin A [PMID 20106945, 25562108]; disodium selenite [PMID 18175754]; estrogen [PMID 21233418]; formaldehyde [PMID 20655997]; methylparaben [PMID 31745603]; nickel atom [PMID 24768652, 25583101]; phenobarbital [PMID 19159669]; temozolomide [PMID 31758290]; urethane [PMID 28818685]; valproic acid [PMID 25979313].